DnaJ homolog subfamily C member 19
KEGG ortholog K09539
Symbol: DNAJC19

[Diseases]
  3-Methylglutaconic aciduria (H00754)

[Functional classification]
  KEGG Orthology (KO) > Brite Hierarchies > Protein families: genetic information processing > Chaperones and folding catalysts
  KEGG Orthology (KO) > Brite Hierarchies > Protein families: genetic information processing > Mitochondrial biogenesis
  Chaperones and folding catalysts > Heat shock proteins > HSP40 / DNAJ
  Mitochondrial biogenesis > Mitochondrial protein import machinery > Matrix > MMC/PAM proteins

[Genes in model organisms]
  Homo sapiens (human): DNAJC19
  Mus musculus (house mouse): Dnajc19
  Drosophila melanogaster (fruit fly): CG32727, CG7394
  Caenorhabditis elegans (nematode): dnj-21
  Saccharomyces cerevisiae (budding yeast): PAM18, MDJ2
  Arabidopsis thaliana (thale cress): AT2G35795, AT3G09700, AT5G03030
  Rattus norvegicus (rat): Dnajc19
  Danio rerio (zebrafish): dnajc19
  Schizosaccharomyces pombe (fission yeast): tim14
  Oryza sativa japonica (Japanese rice): 4324086, 4334293, 4342627

[References]
  Qiu XB et al. The diversity of the DnaJ/Hsp40 family, the crucial partners for Hsp70 chaperones. Cell Mol Life Sci 63:2560-70 (2006) doi:10.1007/s00018-006-6192-6
  Mokranjac D et al. Tim14, a novel key component of the import motor of the TIM23 protein translocase of mitochondria. EMBO J 22:4945-56 (2003) doi:10.1093/emboj/cdg485
